Equation: xanthine + 2-oxoglutarate + O2 = urate + succinate + CO2
Left side:
- xanthine [9H-xanthine]: CHEBI:17712; formula C5H4N4O2, charge 0; SMILES O=c1[nH]c(=O)c2nc[nH]c2[nH]1
- 2-oxoglutarate [2-oxoglutarate(2−)]: CHEBI:16810; formula C5H4O5, charge -2; SMILES O=C([O-])CCC(=O)C(=O)[O-]
- O2 [dioxygen]: CHEBI:15379; formula O2, charge 0; SMILES O=O
Right side:
- urate [7,9-dihydro-1H-purine-2,6,8(3H)-trione]: CHEBI:17775; formula C5H4N4O3, charge 0; SMILES O=c1[nH]c(=O)c2[nH]c(=O)[nH]c2[nH]1
- succinate [succinate(2−)]: CHEBI:30031; formula C4H4O4, charge -2; SMILES O=C([O-])CCC(=O)[O-]
- CO2 [carbon dioxide]: CHEBI:16526; formula CO2, charge 0; SMILES O=C=O
Reaction SMILES (left to right): O=C1NC(=O)C2=C(NC=N2)N1.O=C([O-])CCC(=O)C(=O)[O-].O=O>>O=C1NC(=O)C2=C(N1)NC(=O)N2.O=C([O-])CCC(=O)[O-].O=C=O
Status: approved, chemically balanced.

Enzymes curated in Swiss-Prot (4 proteins, 4 organisms):
- Aspergillus nidulans (Emericella nidulans): xanA (Q4QZZ9; physiological direction left-to-right; experimental; PMID:15948966, PMID:17429948, PMID:18036331)
- Aspergillus nidulans (strain FGSC A4 / ATCC 38163 / CBS 112.46 / NRRL 194 / M139) (Emericella nidulans): xanA (C8VSZ2; physiological direction left-to-right; experimental; PMID:15948966, PMID:17429948, PMID:18036331)
- Neurospora crassa (strain ATCC 24698 / 74-OR23-1A / CBS 708.71 / DSM 1257 / FGSC 987): xan-1 (Q7SEI7; physiological direction left-to-right; experimental; PMID:15948966)
- Schizosaccharomyces pombe (strain 972 / ATCC 24843) (Fission yeast): xan1 (O74885; physiological direction left-to-right; experimental; PMID:15948966)

Literature: PMID:18036331, PMID:15948966, PMID:17429948

Enzyme classification: EC 1.14.11.48, xanthine dioxygenase
Gene Ontology function: GO:0097641 alpha-ketoglutarate-dependent xanthine dioxygenase activity
Cross-references: MetaCyc RXN-15841; KEGG R10920
Rhea entry RHEA:43120.
